ptenb (ZFIN:ZDB-GENE-030616-47)
Organism: Danio rerio
Type: Gene Ontology causal activity model

Annotated activities:
- ptenb has lipid phosphatase activity [PMID 17704803]
- ptenb acts causally upstream of or within phosphatidylinositol dephosphorylation [PMID 16193492]
- ptenb acts causally upstream of or within myeloid cell development [PMID 24598081]
- ptenb acts causally upstream of or within negative regulation of angiogenesis [PMID 23720233]
- ptenb acts causally upstream of or within hemopoiesis [PMID 20371743]
- ptenb acts causally upstream of or within lifelong otolith mineralization [PMID 16193492]
- ptenb acts causally upstream of or within blood vessel development [PMID 16193492]
- ptenb acts causally upstream of or within regulation of phosphatidylinositol 3-kinase/protein kinase B signal transduction [PMID 16193492]
- ptenb acts causally upstream of or within myeloid cell activation involved in immune response [PMID 24598081]
- ptenb acts causally upstream of or within convergent extension involved in gastrulation [PMID 21494560]